Organism: Bifidobacteriaceae
Source: RegPrecise 3
Regulator type: Transcription factor
Genomes: Bifidobacterium dentium Bd1 (7 genes); Bifidobacterium angulatum DSM 20098 (4 genes)
Most common sites: TTTTGA-(6)-CCGAAA, ATCCGA-(6)-TCGAAA, TTGCGA-(6)-TCGAAC, TATCGA-(7)-TCGAAA, TGTCGA-(6)-TTGAAA, TGTCGA-(6)-TCGAAA

Regulated gene orthologs, most conserved first:
- agl1 (Glycoside hydrolase, family 31): 1 of 2 genomes (BDP_2158)

Regulog: BDP_2131 - Bifidobacteriaceae
Biological process: Carbohydrate metabolism
Regulator family: LacI
